Possible Homo sapiens genes, matched automatically to the figure's text: CD274, CCL28, ILDR2, PGR, CDC42, EP300, GABARAPL2, AR, MYC, MIR20A, MIR17, CD28, MMP2, BCL2, TP53INP2, ZEB1, CXCR4, RAP2C

Caption: Core signaling pathways of non-triple negative breast cancer (non-TNBC). The black arrow head of the solid line means activation of cellular function; the black circle head of the solid line means inhibition of cellular function; the red node indicates high expression of protein, receptor, TF, miRNA, and target gene; the blue node indicates low expression of protein, receptor, TF, miRNA, and target gene; the blue line indicates distinctive core signaling pathway of non-TNBC; and the black line indicates common core signaling pathway of TNBC and non-TNBC.
Paper: Systems Medicine Design for Triple-Negative Breast Cancer and Non-Triple-Negative Breast Cancer Based on Systems Identification and Carcinogenic Mechanisms. Shan-Ju Yeh, et al. Int J Mol Sci. 2021 Mar;22(6):3083. PMC8002730, F4
Pathway figure: Core signaling pathways of non-triple negative breast cancer (non-TNBC)
